MNXR150300: R08496

Reaction: Corynantheal = 3alpha(S)-strictosidine
Not balanced or not checked.
Compounds:
- Corynantheal (MNXM3241; chebi:80695), C19H22N2O, charge 0, SMILES C=C[C@H]1CN2CCC3=C(NC4=CC=CC=C43)[C@@H]2C[C@@H]1CC=O
- 3alpha(S)-strictosidine (MNXM728173; chebi:58193), C27H35N2O9, charge 1, SMILES C=C[C@H]1[C@H](O[C@@H]2O[C@H](CO)[C@@H](O)[C@H](O)[C@H]2O)OC=C(C(=O)OC)[C@H]1C[C@@H]1[NH2+]CCC2=C1NC1=CC=CC=C12

The same reaction in each source database:
- KEGG R08496: 3-alpha(S)-Strictosidine <=> Corynantheal
- MetaCyc RXN-22301: 3-alpha(S)-strictosidine => corynantheal
- ModelSEED rxn12139 (R08496): Strictosidine = Corynantheal
